Pathway: chorismate biosynthesis
Organism: Bacillus cereus (strain G9842)

Class: Metabolic intermediate biosynthesis

Sub-pathway: chorismate from D-erythrose 4-phosphate and phosphoenolpyruvate
Step 2 of 7: 3-dehydroquinate synthase, gene aroB (BCG9842_B3772), UniProt B7IP95, EC 4.2.3.4
  7-phospho-2-dehydro-3-deoxy-D-arabino-heptonate = 3-dehydroquinate + phosphate [RHEA:21968]
  Cofactors: Co(2+), Zn(2+), NAD(+)
  Location: Cytoplasm
  Evidence for the pathway: by sequence model
Step 3 of 7: 3-dehydroquinate dehydratase, gene aroQ (BCG9842_B0925), UniProt B7IXJ0, EC 4.2.1.10
  3-dehydroquinate = 3-dehydroshikimate + H2O [RHEA:21096]
  Evidence for the pathway: by sequence model
Step 4 of 7: Shikimate dehydrogenase (NADP(+)), gene aroE (BCG9842_B0783), UniProt B7IYI7, EC 1.1.1.25
  shikimate + NADP(+) = 3-dehydroshikimate + NADPH + H(+) [RHEA:17737]
  Evidence for the pathway: by sequence model
Step 5 of 7: Shikimate kinase, gene aroK (BCG9842_B0893), UniProt B7IXM2, EC 2.7.1.71
  shikimate + ATP = 3-phosphoshikimate + ADP + H(+) [RHEA:13121]
  Cofactors: Mg(2+)
  Location: Cytoplasm
  Evidence for the pathway: by sequence model
Step 6 of 7: 3-phosphoshikimate 1-carboxyvinyltransferase, gene aroA (BCG9842_B2284), UniProt B7ILG9, EC 2.5.1.19
  3-phosphoshikimate + phosphoenolpyruvate => 5-O-(1-carboxyvinyl)-3-phosphoshikimate + phosphate [RHEA:21256]
  Location: Cytoplasm
  Function: Catalyzes the transfer of the enolpyruvyl moiety of phosphoenolpyruvate (PEP) to the 5-hydroxyl of shikimate-3-phosphate (S3P) to produce enolpyruvyl shikimate-3-phosphate and inorganic phosphate.
  Evidence for the pathway: by sequence model
